Organism: Escherichia coli K-12
EC: 5.4.2.10

Function
Involved in intramolecular transferase activity, phosphotransferases. Catalyzes the conversion of glucosamine-6-phosphate to glucosamine-1-phosphate. Can also catalyze the formation of glucose-6-P from glucose-1-P, although at a 1400-fold lower rate.

Reactions catalysed
D-glucosamine 6-phosphate <=> Glucosamine-1P

Enzyme or complex: phosphoglucosamine mutase (Phosphoglucosamine mutase, glmM, UniProt P31120)